A KEGG reference pathway (all organisms)

[Interactions and regulation]
* crr activates cyaA.
* cyaA is linked to crp via 3',5'-Cyclic AMP.
* crp induces expression of flhD and flhC.
* crp indirectly inhibits luxS.
* luxS is linked to R-THMF (relation type not given).
* R-THMF is linked to lsrR (relation type not given).
* lsrR indirectly inhibits wza.
* lsrR indirectly activates flu.
* dksA indirectly inhibits the complex of flhD + flhC.
* The complex of flhD + flhC induces expression of flgM, fliA and fliZ.
* fliA induces expression of pdeH.
* pdeH is linked to ycgR and gmr via 3',5'-Cyclic diGMP.
* gmr inhibits ydaM and mlrA.
* ydaM activates mlrA.
* mlrA induces expression of csgD.
* csgD induces expression of csgB, csgA, csgC, adrB and adrA.
* adrA is linked to bcsA via 3',5'-Cyclic diGMP.
* adrB is linked to bcsA via 3',5'-Cyclic diGMP.
* flgM inhibits fliA.
* fliZ inhibits rpoS.
* rpoS induces expression of yegE/yedQ, gmr, ydaM, mlrA, csgD, adrB and adrA.
* rpoS indirectly inhibits the complex of flhD + flhC.
* yegE/yedQ is linked to ycgR and gmr via 3',5'-Cyclic diGMP.
* Guanosine 3'-diphosphate 5'-triphosphate/Guanosine 3',5'-bis(diphosphate) indirectly inhibits the complex of flhD + flhC.
* Guanosine 3'-diphosphate 5'-triphosphate/Guanosine 3',5'-bis(diphosphate) activates rpoS.
* barA activates uvrY by phosphorylation.
* uvrY induces expression of csrB and csrC.
* csrB inhibits csrA.
* csrA represses expression of glgC, glgA, PYG, pgaA, pgaB, pgaC and pgaD.
* csrA induces expression of flhD and flhC.
* csrC inhibits csrA.
* sdiA induces expression of uvrY.
* arcB activates arcA by phosphorylation.
* arcA represses expression of arcZ.
* arcZ represses expression of flhD and flhC.
* arcZ induces expression of rpoS.
* ydaM indirectly activates csgD.
* oxyR induces expression of oxyS.
* oxyS represses expression of flhD and flhC.
* rcsC activates rcsD by phosphorylation.
* rcsD activates rcsB by phosphorylation.
* Glycine is linked to gcvA (relation type not given).
* gcvA inhibits gcvR.
* gcvR induces expression of gcvB.
* gcvB indirectly inhibits csgD.
* envZ activates ompR by phosphorylation.
* ompR induces expression of omrA/omrB.
* omrA/omrB represses expression of csgD.
* 3',5'-Cyclic AMP is linked to crp (relation type not given).
* crp induces expression of mcaS.
* mcaS represses expression of csgD.
* The complex of rcsB + rcsA induces expression of rprA.
* rprA induces expression of rpoS.
* rprA represses expression of ydaM and csgD.
* dsrA induces expression of rpoS.
* rydC represses expression of csgD.

[Orthologs on the map]
* glycogen phosphorylase (PYG, glgP, K00688) [EC 2.4.1.1]: human PYGB, PYGL, PYGM; budding yeast GPH1; E. coli malP, glgP
* cellulose synthase (UDP-forming) (bcsA, K00694) [EC 2.4.1.12]: E. coli bcsA
* starch synthase (glgA, K00703) [EC 2.4.1.21]: E. coli glgA
* glucose-1-phosphate adenylyltransferase (glgC, K00975) [EC 2.7.7.27]: E. coli glgC
* polysaccharide biosynthesis/export protein (wza, gfcE, K01991): E. coli gfcE, wza
* negative regulator of flagellin synthesis FlgM (flgM, K02398): E. coli flgM
* flagellar transcriptional activator FlhC (flhC, K02402): E. coli flhC
* flagellar transcriptional activator FlhD (flhD, K02403): E. coli flhD
* RNA polymerase sigma factor FliA (fliA, whiG, K02405): E. coli fliA
* regulator of sigma S factor FliZ (fliZ, K02425): E. coli fliZ
* sugar PTS system EIIA component (crr, K02777) [EC 2.7.1.-]: E. coli crr
* RNA polymerase nonessential primary-like sigma factor (rpoS, K03087): E. coli rpoS
* carbon storage regulator (csrA, K03563): E. coli csrA
* LysR family transcriptional regulator, glycine cleavage system transcriptional activator (gcvA, K03566): E. coli perR, gcvA
* glycine cleavage system transcriptional repressor (gcvR, K03567): E. coli gcvR
* LuxR family transcriptional regulator, csgAB operon transcriptional regulatory protein (csgD, K04333): E. coli csgD
* major curlin subunit (csgA, K04334): E. coli csgA
* minor curlin subunit (csgB, K04335): E. coli csgB
* curli production protein (csgC, K04336): E. coli csgC
* LysR family transcriptional regulator, hydrogen peroxide-inducible genes activator (oxyR, K04761): E. coli oxyR
* adenylate cyclase, class 1 (cyaA, K05851) [EC 4.6.1.1]: E. coli cyaA
* RNA polymerase-binding transcription factor (dksA, K06204): E. coli dksA
* S-ribosylhomocysteine lyase (luxS, K07173) [EC 4.4.1.21]: E. coli luxS
* two-component system, OmpR family, osmolarity sensor histidine kinase EnvZ (envZ, K07638) [EC 2.7.13.3]: E. coli envZ
* two-component system, OmpR family, aerobic respiration control sensor histidine kinase ArcB (arcB, K07648) [EC 2.7.13.3]: E. coli arcB
* two-component system, OmpR family, phosphate regulon response regulator OmpR (ompR, K07659): E. coli ompR
* two-component system, NarL family, sensor histidine kinase RcsD (rcsD, K07676) [EC 2.7.13.3]: E. coli rcsD
* two-component system, NarL family, capsular synthesis sensor histidine kinase RcsC (rcsC, K07677) [EC 2.7.13.3]: E. coli rcsC
* two-component system, NarL family, sensor histidine kinase BarA (barA, gacS, K07678) [EC 2.7.13.3]: E. coli barA
* two-component system, NarL family, captular synthesis response regulator RcsB (rcsB, K07687): E. coli rcsB
* two-component system, NarL family, invasion response regulator UvrY (uvrY, gacA, K07689): E. coli uvrY
* two-component system, OmpR family, aerobic respiration control protein ArcA (arcA, K07773): E. coli arcA
* LuxR family transcriptional regulator, capsular biosynthesis positive transcription factor (rcsA, K07781): E. coli rcsA
* LuxR family transcriptional regulator, quorum-sensing system regulator SdiA (sdiA, K07782): E. coli sdiA
* CRP/FNR family transcriptional regulator, cyclic AMP receptor protein (crp, K10914): E. coli crp
* lsr operon transcriptional repressor (lsrR, K11531): E. coli lsrR
* poly-beta-1,6-N-acetyl-D-glucosamine N-deacetylase (pgaB, K11931) [EC 3.5.1.-]: E. coli pgaB
* biofilm PGA synthesis protein PgaA (pgaA, K11935): E. coli pgaA
* poly-beta-1,6-N-acetyl-D-glucosamine synthase (pgaC, icaA, K11936) [EC 2.4.1.-]: E. coli pgaC
* biofilm PGA synthesis protein PgaD (pgaD, K11937): E. coli pgaD
* antigen 43 (flu, K12687): E. coli flu
* c-di-GMP phosphodiesterase Gmr (gmr, pdeR, K14051) [EC 3.1.4.52]: E. coli pdeR
* small regulatory RNA DsrA (dsrA, K18502): E. coli dsrA
* small regulatory RNA ArcZ (arcZ, K18504): E. coli arcZ
* small regulatory RNA RydC (rydC, K18509): E. coli rydC
* small regulatory RNA CsrB (csrB, K18515): E. coli csrB
* small regulatory RNA CsrC (csrC, K18516): E. coli csrC
* small regulatory RNA RprA (rprA, K18518): E. coli rprA
* small regulatory RNA GcvB (gcvB, K18521): E. coli gcvB
* small regulatory RNA OmrA (omrA, rygA, K18522): E. coli omrA
* small regulatory RNA OmrB (omrB, rygB, K18523): E. coli omrB
* small regulatory RNA OxyS (oxyS, K18528): E. coli oxyS
* diguanylate cyclase (adrA, K18968) [EC 2.7.7.65]: E. coli dgcC
* diguanylate cyclase (yegE, K21084) [EC 2.7.7.65]: E. coli dgcE
* diguanylate cyclase (yedQ, K21085) [EC 2.7.7.65]: E. coli dgcQ
* c-di-GMP phosphodiesterase (pdeH, K21086) [EC 3.1.4.52]: E. coli pdeH
* flagellar brake protein (ycgR, K21087): E. coli ycgR
* diguanylate cyclase (ydaM, K21088) [EC 2.7.7.65]: E. coli dgcM
* MerR family transcriptional regulator, activator of the csg genes (mlrA, K21089): E. coli mlrA
* c-di-GMP phosphodiesterase (adrB, pdeD, K21090) [EC 3.1.4.52]: E. coli pdeD
* small regulatory RNA McaS (mcaS, K21091): E. coli mcaS

[Compounds]
* Glycine (C00037)
* 3',5'-Cyclic AMP (C00575)
* Guanosine 3',5'-bis(diphosphate) (C01228)
* Guanosine 3'-diphosphate 5'-triphosphate (C04494)
* 3',5'-Cyclic diGMP (C16463)
* R-THMF (C21382)

The pathway described above: Biofilm formation - Escherichia coli
KEGG reference pathway map02026
Class: Cellular Processes > Cellular community - prokaryotes

Bacteria inhabiting a biofilm are protected from physical stress, antimicrobials, and the host immune system, and thereby cause severe medical, environmental, and technical problems. Biofilm formation in Escherichia coli is regulated by two inversely controlled transcriptional feedforward cascades, the FlhDC/FliA cascade and the sigmaS/MlrA/CsgD cascade, which are active in post-exponentially growing and in stationary phase cells, respectively. Their final outputs, flagella production or the synthesis of the biofilm matrix components curli and cellulose, are mutually exclusive due to complementary sigma factor requirements, the abundant DNA-binding regulator FliZ, and opposite regulation by c-di-GMP. The RNA-binding protein CsrA, a central component of the global regulatory system, inhibits synthesis of the poly-N-acetyl-glucosamine (PGA) exopolysaccharide and glycogen and stimulates the expression of the flagellar master regulator FlhDC. CsrA activity is counteracted by two sRNAs, CsrB and CsrC. The lower figure shows that FlhDC, sigmaS, and CsgD, the transcription factors that control large regulons involved in flagellar and biofilm formation, serve as regulatory hubs for multiple environmental signal integration with a series of sRNAs providing distinct inputs.

[Related pathways]
* Quorum sensing (map02024)
* Flagellar assembly (map02040)

[References]
* Mika F and Hengge R. Small RNAs in the control of RpoS, CsgD, and biofilm architecture of Escherichia coli. RNA Biol 11:494-507 (2014) doi:10.4161/rna.28867
* Mika F and Hengge R. Small Regulatory RNAs in the Control of Motility and Biofilm Formation in E. coli and Salmonella. Int J Mol Sci 14:4560-79 (2013) doi:10.3390/ijms14034560
* Hengge R. Principles of c-di-GMP signalling in bacteria. Nat Rev Microbiol 7:263-73 (2009) doi:10.1038/nrmicro2109
* Chambers JR and Sauer K. Small RNAs and their role in biofilm formation. Trends Microbiol 21:39-49 (2013) doi:10.1016/j.tim.2012.10.008
* Martinez LC and Vadyvaloo V. Mechanisms of post-transcriptional gene regulation in bacterial biofilms. Front Cell Infect Microbiol 4:38 (2014) doi:10.3389/fcimb.2014.00038
* Kalia D et al. Nucleotide, c-di-GMP, c-di-AMP, cGMP, cAMP, (p)ppGpp signaling in bacteria and implications in pathogenesis. Chem Soc Rev 42:305-41 (2013) doi:10.1039/c2cs35206k
* Seyll E and Van Melderen L. The ribonucleoprotein Csr network. Int J Mol Sci 14:22117-31 (2013) doi:10.3390/ijms141122117
* Pesavento C et al. Inverse regulatory coordination of motility and curli-mediated adhesion in Escherichia coli. Genes Dev 22:2434-46 (2008) doi:10.1101/gad.475808
* Huang YH et al. The role of the Rcs phosphorelay in Enterobacteriaceae. Res Microbiol 157:206-12 (2006) doi:10.1016/j.resmic.2005.11.005
* Li J et al. Quorum sensing in Escherichia coli is signaled by AI-2/LsrR: effects on small RNA and biofilm architecture. J Bacteriol 189:6011-20 (2007) doi:10.1128/JB.00014-07
* PubMed ids linked to this entry: 16427772, 17557827, 18765794, 19287449, 23023210, 23178000, 23443158, 24217225, 24724055, 25028968
